PAQR3
Organism: Homo sapiens
Protein name: Progestin and adipoQ receptor family member 3

Ligands in cell-cell communication lists:
1. CYP11A1 (Cholesterol side-chain cleavage enzyme, mitochondrial): listed by HPMR (via LIANA)
2. HSD3B1 (3 beta-hydroxysteroid dehydrogenase/Delta 5-->4-isomerase type 1): listed by Pavlicev 2017